Curated chemical-gene interactions, Comparative Toxicogenomics Database
Organism: Homo sapiens

The compound results in decreased activity of protein:
- VKORC1, VKORC1L1 (PMID 29581108)

Interactions in context:
- ABCB1 gene polymorphism affects the susceptibility to the compound (PMID 18021343)
- APOE gene polymorphism affects the susceptibility to the compound (PMID 15861030)
- CYP1A1 protein affects the metabolism of the compound (PMID 11918509)
- CYP1A2 protein affects the metabolism of the compound (PMID 11918509)
- CYP2C18 gene polymorphism affects the susceptibility to the compound (PMID 19578179)
- CYP2C19 protein affects the metabolism of the compound (PMID 11918509)
- CYP2C9 gene polymorphism affects the susceptibility to the compound (PMID 15213846, 16869821, 16878445)
- CYP2C9 gene SNP affects the susceptibility to the compound (PMID 28867752)
- CYP2C9 protein affects the metabolism of the compound (PMID 11918509)
- CYP2C9 protein results in increased metabolism of the compound (PMID 16878445)
- CYP2C9 protein results in increased susceptibility to the compound (PMID 16869821)
- CYP4F2 gene polymorphism affects the susceptibility to the compound (PMID 19578179)
- CYP4F2 polymorphism affects the susceptibility to the compound (PMID 25042728)
- the compound inhibits the reaction [VKORC1 protein results in increased reduction of Vitamin K 1] (PMID 29581108)
- VKORC1 gene polymorphism affects the susceptibility to the compound (PMID 16611310, 16869821, 18698879)
- VKORC1 gene SNP affects the susceptibility to the compound (PMID 28867752)
- VKORC1 intron SNP affects the susceptibility to the compound (PMID 16201835)
- VKORC1 polymorphism affects the susceptibility to the compound (PMID 25042728)
- VKORC1 promoter polymorphism results in decreased susceptibility to the compound (PMID 19875892)
- VKORC1 protein polymorphism affects the susceptibility to the compound (PMID 26757860)
- VKORC1 protein polymorphism results in decreased susceptibility to the compound (PMID 17036862)
- VKORC1 protein results in increased susceptibility to the compound (PMID 16869821)
- the compound inhibits the reaction [VKORC1L1 protein results in increased reduction of Vitamin K 1] (PMID 29581108)

Compound: Acenocoumarol (MeSH D000074)
